Enzyme: Deleted entry
EC 1.14.14.4
Class: Oxidoreductases > Acting on paired donors, with incorporation or reduction of molecular oxygen > With reduced flavin or flavoprotein as one donor, and incorporation of one atom of oxygen into the other donor

## Comment
- Deleted entry: choline monooxygenase. Identical to EC 1.14.15.7

## History
- EC 1.14.14.4 created 2000, deleted 2002
